# ZNF787
Organism: Homo sapiens
Identifier: Q6DD87
Protein name: Zinc finger protein 787

Regulation collected from pathway and interaction resources:
- ATM (Serine-protein kinase ATM) acts on ZNF787 [SPIKE; PMID 17525332]
- AR (Androgen receptor) regulates transcription of ZNF787 [HTRIdb; PMID 20610535]

Intercellular roles and location: intracellular